Organism: Xanthomonas campestris pv. campestris (strain B100)

Sub-pathway: pyridoxine 5'-phosphate from D-erythrose 4-phosphate
Step 3 of 5: Phosphoserine aminotransferase, gene serC (xcc-b100_2671), UniProt B0RUW3, EC 2.6.1.52
  O-phospho-L-serine + 2-oxoglutarate = 3-phosphooxypyruvate + L-glutamate [RHEA:14329]
  4-(phosphooxy)-L-threonine + 2-oxoglutarate = (R)-3-hydroxy-2-oxo-4-phosphooxybutanoate + L-glutamate [RHEA:16573]
  Cofactors: pyridoxal 5'-phosphate
  Location: Cytoplasm
  Evidence for the pathway: by sequence model
Step 4 of 5: 4-hydroxythreonine-4-phosphate dehydrogenase, gene pdxA (xcc-b100_3559), UniProt B0RUI2, EC 1.1.1.262
  4-(phosphooxy)-L-threonine + NAD(+) = 3-amino-2-oxopropyl phosphate + CO2 + NADH [RHEA:32275]
  Cofactors: Zn(2+), Mg(2+), Co(2+)
  Location: Cytoplasm
  Function: Catalyzes the NAD(P)-dependent oxidation of 4-(phosphooxy)-L-threonine (HTP) into 2-amino-3-oxo-4-(phosphooxy)butyric acid which spontaneously decarboxylates to form 3-amino-2-oxopropyl phosphate (AHAP).
  Evidence for the pathway: by sequence model
Step 5 of 5: Pyridoxine 5'-phosphate synthase, gene pdxJ (xcc-b100_0014), UniProt B0RLF1, EC 2.6.99.2
  3-amino-2-oxopropyl phosphate + 1-deoxy-D-xylulose 5-phosphate = pyridoxine 5'-phosphate + phosphate + 2 H2O + H(+) [RHEA:15265]
  Location: Cytoplasm
  Function: Catalyzes the complicated ring closure reaction between the two acyclic compounds 1-deoxy-D-xylulose-5-phosphate (DXP) and 3-amino-2-oxopropyl phosphate (1-amino-acetone-3-phosphate or AAP) to form pyridoxine 5'-phosphate (PNP) and inorganic phosphate.
  Evidence for the pathway: by sequence model

Pathway: pyridoxine 5'-phosphate biosynthesis (cofactor biosynthesis) in Xanthomonas campestris pv. campestris (strain B100).
